Deacylation: reactions of human microbiome metabolites

Source: MiMeDB, the Microbial Metabolites Database

Reactions (main precursor => main product):
CL(10:0/15:1(11Z)/20:1(11Z)/25:1(11Z)) => 2-MLCL(20:1(11Z)/25:1(11Z)/10:0/0:0); enzyme: Cardiolipin-specific deacylase 1, mitochondrial; found in 2 microbes, among them Saccharomyces cerevisiae, Schizosaccharomyces pombe; source RHEA
CL(10:0/15:1(11Z)/20:1(11Z)/25:1(9Z)) => 2-MLCL(20:1(11Z)/25:1(9Z)/10:0/0:0); enzyme: Cardiolipin-specific deacylase 1, mitochondrial; found in 2 microbes, among them Saccharomyces cerevisiae, Schizosaccharomyces pombe; source RHEA
CL(10:0/15:1(11Z)/20:1(11Z)/27:0) => 2-MLCL(20:1(11Z)/27:0/10:0/0:0); enzyme: Cardiolipin-specific deacylase 1, mitochondrial; found in 2 microbes, among them Saccharomyces cerevisiae, Schizosaccharomyces pombe; source RHEA
CL(10:0/15:1(11Z)/20:1(11Z)/27:1(11Z)) => 2-MLCL(20:1(11Z)/27:1(11Z)/10:0/0:0); enzyme: Cardiolipin-specific deacylase 1, mitochondrial; found in 2 microbes, among them Saccharomyces cerevisiae, Schizosaccharomyces pombe; source RHEA
CL(10:0/15:1(11Z)/20:1(11Z)/27:1(9Z)) => 2-MLCL(20:1(11Z)/27:1(9Z)/10:0/0:0); enzyme: Cardiolipin-specific deacylase 1, mitochondrial; found in 2 microbes, among them Saccharomyces cerevisiae, Schizosaccharomyces pombe; source RHEA
CL(10:0/15:1(11Z)/20:1(13Z)/23:1(11Z)) => 2-MLCL(20:1(13Z)/23:1(11Z)/10:0/0:0); enzyme: Cardiolipin-specific deacylase 1, mitochondrial; found in 2 microbes, among them Saccharomyces cerevisiae, Schizosaccharomyces pombe; source RHEA
CL(10:0/15:1(11Z)/20:1(13Z)/23:1(9Z)) => 2-MLCL(20:1(13Z)/23:1(9Z)/10:0/0:0); enzyme: Cardiolipin-specific deacylase 1, mitochondrial; found in 2 microbes, among them Saccharomyces cerevisiae, Schizosaccharomyces pombe; source RHEA
CL(10:0/15:1(11Z)/20:1(13Z)/25:0) => 2-MLCL(20:1(13Z)/25:0/10:0/0:0); enzyme: Cardiolipin-specific deacylase 1, mitochondrial; found in 2 microbes, among them Saccharomyces cerevisiae, Schizosaccharomyces pombe; source RHEA
CL(10:0/15:1(11Z)/20:1(13Z)/25:1(11Z)) => 2-MLCL(20:1(13Z)/25:1(11Z)/10:0/0:0); enzyme: Cardiolipin-specific deacylase 1, mitochondrial; found in 2 microbes, among them Saccharomyces cerevisiae, Schizosaccharomyces pombe; source RHEA
CL(10:0/15:1(11Z)/20:1(13Z)/25:1(9Z)) => 2-MLCL(20:1(13Z)/25:1(9Z)/10:0/0:0); enzyme: Cardiolipin-specific deacylase 1, mitochondrial; found in 2 microbes, among them Saccharomyces cerevisiae, Schizosaccharomyces pombe; source RHEA
CL(10:0/15:1(11Z)/20:1(13Z)/27:0) => 2-MLCL(20:1(13Z)/27:0/10:0/0:0); enzyme: Cardiolipin-specific deacylase 1, mitochondrial; found in 2 microbes, among them Saccharomyces cerevisiae, Schizosaccharomyces pombe; source RHEA
CL(10:0/15:1(11Z)/20:1(13Z)/27:1(11Z)) => 2-MLCL(20:1(13Z)/27:1(11Z)/10:0/0:0); enzyme: Cardiolipin-specific deacylase 1, mitochondrial; found in 2 microbes, among them Saccharomyces cerevisiae, Schizosaccharomyces pombe; source RHEA
CL(10:0/15:1(11Z)/20:1(13Z)/27:1(9Z)) => 2-MLCL(20:1(13Z)/27:1(9Z)/10:0/0:0); enzyme: Cardiolipin-specific deacylase 1, mitochondrial; found in 2 microbes, among them Saccharomyces cerevisiae, Schizosaccharomyces pombe; source RHEA
CL(10:0/15:1(11Z)/22:0/23:1(11Z)) => 2-MLCL(22:0/23:1(11Z)/10:0/0:0); enzyme: Cardiolipin-specific deacylase 1, mitochondrial; found in 2 microbes, among them Saccharomyces cerevisiae, Schizosaccharomyces pombe; source RHEA
CL(10:0/15:1(11Z)/22:0/23:1(9Z)) => 2-MLCL(22:0/23:1(9Z)/10:0/0:0); enzyme: Cardiolipin-specific deacylase 1, mitochondrial; found in 2 microbes, among them Saccharomyces cerevisiae, Schizosaccharomyces pombe; source RHEA
CL(10:0/15:1(11Z)/22:0/25:0) => 2-MLCL(22:0/25:0/10:0/0:0); enzyme: Cardiolipin-specific deacylase 1, mitochondrial; found in 2 microbes, among them Saccharomyces cerevisiae, Schizosaccharomyces pombe; source RHEA
CL(10:0/15:1(11Z)/22:0/25:1(11Z)) => 2-MLCL(22:0/25:1(11Z)/10:0/0:0); enzyme: Cardiolipin-specific deacylase 1, mitochondrial; found in 2 microbes, among them Saccharomyces cerevisiae, Schizosaccharomyces pombe; source RHEA
CL(10:0/15:1(11Z)/22:0/25:1(9Z)) => 2-MLCL(22:0/25:1(9Z)/10:0/0:0); enzyme: Cardiolipin-specific deacylase 1, mitochondrial; found in 2 microbes, among them Saccharomyces cerevisiae, Schizosaccharomyces pombe; source RHEA
CL(10:0/15:1(11Z)/22:1(11Z)/23:1(11Z)) => 2-MLCL(22:1(11Z)/23:1(11Z)/10:0/0:0); enzyme: Cardiolipin-specific deacylase 1, mitochondrial; found in 2 microbes, among them Saccharomyces cerevisiae, Schizosaccharomyces pombe; source RHEA
CL(10:0/15:1(11Z)/22:1(11Z)/23:1(9Z)) => 2-MLCL(22:1(11Z)/23:1(9Z)/10:0/0:0); enzyme: Cardiolipin-specific deacylase 1, mitochondrial; found in 2 microbes, among them Saccharomyces cerevisiae, Schizosaccharomyces pombe; source RHEA
CL(10:0/15:1(11Z)/22:1(11Z)/25:0) => 2-MLCL(22:1(11Z)/25:0/10:0/0:0); enzyme: Cardiolipin-specific deacylase 1, mitochondrial; found in 2 microbes, among them Saccharomyces cerevisiae, Schizosaccharomyces pombe; source RHEA
CL(10:0/15:1(11Z)/22:1(11Z)/25:1(11Z)) => 2-MLCL(22:1(11Z)/25:1(11Z)/10:0/0:0); enzyme: Cardiolipin-specific deacylase 1, mitochondrial; found in 2 microbes, among them Saccharomyces cerevisiae, Schizosaccharomyces pombe; source RHEA
CL(10:0/15:1(11Z)/22:1(11Z)/25:1(9Z)) => 2-MLCL(22:1(11Z)/25:1(9Z)/10:0/0:0); enzyme: Cardiolipin-specific deacylase 1, mitochondrial; found in 2 microbes, among them Saccharomyces cerevisiae, Schizosaccharomyces pombe; source RHEA
CL(10:0/15:1(11Z)/22:1(9Z)/23:1(11Z)) => 2-MLCL(22:1(9Z)/23:1(11Z)/10:0/0:0); enzyme: Cardiolipin-specific deacylase 1, mitochondrial; found in 2 microbes, among them Saccharomyces cerevisiae, Schizosaccharomyces pombe; source RHEA
CL(10:0/15:1(11Z)/22:1(9Z)/23:1(9Z)) => 2-MLCL(22:1(9Z)/23:1(9Z)/10:0/0:0); enzyme: Cardiolipin-specific deacylase 1, mitochondrial; found in 2 microbes, among them Saccharomyces cerevisiae, Schizosaccharomyces pombe; source RHEA
CL(10:0/15:1(11Z)/22:1(9Z)/25:0) => 2-MLCL(22:1(9Z)/25:0/10:0/0:0); enzyme: Cardiolipin-specific deacylase 1, mitochondrial; found in 2 microbes, among them Saccharomyces cerevisiae, Schizosaccharomyces pombe; source RHEA
CL(10:0/15:1(11Z)/22:1(9Z)/25:1(11Z)) => 2-MLCL(22:1(9Z)/25:1(11Z)/10:0/0:0); enzyme: Cardiolipin-specific deacylase 1, mitochondrial; found in 2 microbes, among them Saccharomyces cerevisiae, Schizosaccharomyces pombe; source RHEA
CL(10:0/15:1(11Z)/22:1(9Z)/25:1(9Z)) => 2-MLCL(22:1(9Z)/25:1(9Z)/10:0/0:0); enzyme: Cardiolipin-specific deacylase 1, mitochondrial; found in 2 microbes, among them Saccharomyces cerevisiae, Schizosaccharomyces pombe; source RHEA
CL(10:0/15:1(11Z)/23:1(11Z)/24:0) => 2-MLCL(23:1(11Z)/24:0/10:0/0:0); enzyme: Cardiolipin-specific deacylase 1, mitochondrial; found in 2 microbes, among them Saccharomyces cerevisiae, Schizosaccharomyces pombe; source RHEA
CL(10:0/15:1(11Z)/23:1(11Z)/24:1(11Z)) => 2-MLCL(23:1(11Z)/24:1(11Z)/10:0/0:0); enzyme: Cardiolipin-specific deacylase 1, mitochondrial; found in 2 microbes, among them Saccharomyces cerevisiae, Schizosaccharomyces pombe; source RHEA
CL(10:0/15:1(11Z)/23:1(11Z)/24:1(9Z)) => 2-MLCL(23:1(11Z)/24:1(9Z)/10:0/0:0); enzyme: Cardiolipin-specific deacylase 1, mitochondrial; found in 2 microbes, among them Saccharomyces cerevisiae, Schizosaccharomyces pombe; source RHEA
CL(10:0/15:1(11Z)/23:1(9Z)/24:0) => 2-MLCL(23:1(9Z)/24:0/10:0/0:0); enzyme: Cardiolipin-specific deacylase 1, mitochondrial; found in 2 microbes, among them Saccharomyces cerevisiae, Schizosaccharomyces pombe; source RHEA
CL(10:0/15:1(11Z)/23:1(9Z)/24:1(11Z)) => 2-MLCL(23:1(9Z)/24:1(11Z)/10:0/0:0); enzyme: Cardiolipin-specific deacylase 1, mitochondrial; found in 2 microbes, among them Saccharomyces cerevisiae, Schizosaccharomyces pombe; source RHEA
CL(10:0/15:1(11Z)/23:1(9Z)/24:1(9Z)) => 2-MLCL(23:1(9Z)/24:1(9Z)/10:0/0:0); enzyme: Cardiolipin-specific deacylase 1, mitochondrial; found in 2 microbes, among them Saccharomyces cerevisiae, Schizosaccharomyces pombe; source RHEA
CL(10:0/15:1(9Z)/15:1(11Z)/20:0) => 2-MLCL(10:0/0:0/15:1(11Z)/20:0); enzyme: Cardiolipin-specific deacylase 1, mitochondrial; found in 2 microbes, among them Saccharomyces cerevisiae, Schizosaccharomyces pombe; source RHEA
CL(10:0/15:1(9Z)/15:1(11Z)/20:1(11Z)) => 2-MLCL(10:0/0:0/15:1(11Z)/20:1(11Z)); enzyme: Cardiolipin-specific deacylase 1, mitochondrial; found in 2 microbes, among them Saccharomyces cerevisiae, Schizosaccharomyces pombe; source RHEA
CL(10:0/15:1(9Z)/15:1(11Z)/20:1(13Z)) => 2-MLCL(10:0/0:0/15:1(11Z)/20:1(13Z)); enzyme: Cardiolipin-specific deacylase 1, mitochondrial; found in 2 microbes, among them Saccharomyces cerevisiae, Schizosaccharomyces pombe; source RHEA
CL(10:0/15:1(9Z)/15:1(11Z)/22:0) => 2-MLCL(10:0/0:0/15:1(11Z)/22:0); enzyme: Cardiolipin-specific deacylase 1, mitochondrial; found in 2 microbes, among them Saccharomyces cerevisiae, Schizosaccharomyces pombe; source RHEA
CL(10:0/15:1(9Z)/15:1(11Z)/22:1(11Z)) => 2-MLCL(10:0/0:0/15:1(11Z)/22:1(11Z)); enzyme: Cardiolipin-specific deacylase 1, mitochondrial; found in 2 microbes, among them Saccharomyces cerevisiae, Schizosaccharomyces pombe; source RHEA
CL(10:0/15:1(9Z)/15:1(11Z)/22:1(9Z)) => 2-MLCL(10:0/0:0/15:1(11Z)/22:1(9Z)); enzyme: Cardiolipin-specific deacylase 1, mitochondrial; found in 2 microbes, among them Saccharomyces cerevisiae, Schizosaccharomyces pombe; source RHEA
CL(10:0/15:1(9Z)/15:1(11Z)/24:0) => 2-MLCL(10:0/0:0/15:1(11Z)/24:0); enzyme: Cardiolipin-specific deacylase 1, mitochondrial; found in 2 microbes, among them Saccharomyces cerevisiae, Schizosaccharomyces pombe; source RHEA
CL(10:0/15:1(9Z)/15:1(11Z)/24:1(11Z)) => 2-MLCL(10:0/0:0/15:1(11Z)/24:1(11Z)); enzyme: Cardiolipin-specific deacylase 1, mitochondrial; found in 2 microbes, among them Saccharomyces cerevisiae, Schizosaccharomyces pombe; source RHEA
CL(10:0/15:1(9Z)/15:1(11Z)/24:1(9Z)) => 2-MLCL(10:0/0:0/15:1(11Z)/24:1(9Z)); enzyme: Cardiolipin-specific deacylase 1, mitochondrial; found in 2 microbes, among them Saccharomyces cerevisiae, Schizosaccharomyces pombe; source RHEA
CL(10:0/15:1(9Z)/15:1(11Z)/26:0) => 2-MLCL(10:0/0:0/15:1(11Z)/26:0); enzyme: Cardiolipin-specific deacylase 1, mitochondrial; found in 2 microbes, among them Saccharomyces cerevisiae, Schizosaccharomyces pombe; source RHEA
CL(10:0/15:1(9Z)/15:1(11Z)/26:1(11Z)) => 2-MLCL(10:0/0:0/15:1(11Z)/26:1(11Z)); enzyme: Cardiolipin-specific deacylase 1, mitochondrial; found in 2 microbes, among them Saccharomyces cerevisiae, Schizosaccharomyces pombe; source RHEA
CL(10:0/15:1(9Z)/15:1(11Z)/28:0) => 2-MLCL(10:0/0:0/15:1(11Z)/28:0); enzyme: Cardiolipin-specific deacylase 1, mitochondrial; found in 2 microbes, among them Saccharomyces cerevisiae, Schizosaccharomyces pombe; source RHEA
CL(10:0/15:1(9Z)/15:1(11Z)/28:1(11Z)) => 2-MLCL(10:0/0:0/15:1(11Z)/28:1(11Z)); enzyme: Cardiolipin-specific deacylase 1, mitochondrial; found in 2 microbes, among them Saccharomyces cerevisiae, Schizosaccharomyces pombe; source RHEA
CL(10:0/15:1(9Z)/15:1(11Z)/30:0) => 2-MLCL(10:0/0:0/15:1(11Z)/30:0); enzyme: Cardiolipin-specific deacylase 1, mitochondrial; found in 2 microbes, among them Saccharomyces cerevisiae, Schizosaccharomyces pombe; source RHEA
CL(10:0/15:1(9Z)/15:1(9Z)/20:0) => 2-MLCL(10:0/0:0/15:1(9Z)/20:0); enzyme: Cardiolipin-specific deacylase 1, mitochondrial; found in 2 microbes, among them Saccharomyces cerevisiae, Schizosaccharomyces pombe; source RHEA
CL(10:0/15:1(9Z)/15:1(9Z)/20:1(11Z)) => 2-MLCL(10:0/0:0/15:1(9Z)/20:1(11Z)); enzyme: Cardiolipin-specific deacylase 1, mitochondrial; found in 2 microbes, among them Saccharomyces cerevisiae, Schizosaccharomyces pombe; source RHEA
CL(10:0/15:1(9Z)/15:1(9Z)/20:1(13Z)) => 2-MLCL(10:0/0:0/15:1(9Z)/20:1(13Z)); enzyme: Cardiolipin-specific deacylase 1, mitochondrial; found in 2 microbes, among them Saccharomyces cerevisiae, Schizosaccharomyces pombe; source RHEA
CL(10:0/15:1(9Z)/15:1(9Z)/26:0) => 2-MLCL(10:0/0:0/15:1(9Z)/26:0); enzyme: Cardiolipin-specific deacylase 1, mitochondrial; found in 2 microbes, among them Saccharomyces cerevisiae, Schizosaccharomyces pombe; source RHEA
CL(10:0/15:1(9Z)/15:1(9Z)/26:1(11Z)) => 2-MLCL(10:0/0:0/15:1(9Z)/26:1(11Z)); enzyme: Cardiolipin-specific deacylase 1, mitochondrial; found in 2 microbes, among them Saccharomyces cerevisiae, Schizosaccharomyces pombe; source RHEA
CL(10:0/15:1(9Z)/15:1(9Z)/28:0) => 2-MLCL(10:0/0:0/15:1(9Z)/28:0); enzyme: Cardiolipin-specific deacylase 1, mitochondrial; found in 2 microbes, among them Saccharomyces cerevisiae, Schizosaccharomyces pombe; source RHEA
CL(10:0/15:1(9Z)/15:1(9Z)/28:1(11Z)) => 2-MLCL(10:0/0:0/15:1(9Z)/28:1(11Z)); enzyme: Cardiolipin-specific deacylase 1, mitochondrial; found in 2 microbes, among them Saccharomyces cerevisiae, Schizosaccharomyces pombe; source RHEA
CL(10:0/15:1(9Z)/15:1(9Z)/30:0) => 2-MLCL(10:0/0:0/15:1(9Z)/30:0); enzyme: Cardiolipin-specific deacylase 1, mitochondrial; found in 2 microbes, among them Saccharomyces cerevisiae, Schizosaccharomyces pombe; source RHEA
CL(10:0/15:1(9Z)/16:0/23:1(11Z)) => 2-MLCL(16:0/23:1(11Z)/10:0/0:0); enzyme: Cardiolipin-specific deacylase 1, mitochondrial; found in 2 microbes, among them Saccharomyces cerevisiae, Schizosaccharomyces pombe; source RHEA
CL(10:0/15:1(9Z)/16:0/23:1(9Z)) => 2-MLCL(16:0/23:1(9Z)/10:0/0:0); enzyme: Cardiolipin-specific deacylase 1, mitochondrial; found in 2 microbes, among them Saccharomyces cerevisiae, Schizosaccharomyces pombe; source RHEA
CL(10:0/15:1(9Z)/16:0/25:0) => 2-MLCL(16:0/25:0/10:0/0:0); enzyme: Cardiolipin-specific deacylase 1, mitochondrial; found in 2 microbes, among them Saccharomyces cerevisiae, Schizosaccharomyces pombe; source RHEA
CL(10:0/15:1(9Z)/16:0/25:1(11Z)) => 2-MLCL(16:0/25:1(11Z)/10:0/0:0); enzyme: Cardiolipin-specific deacylase 1, mitochondrial; found in 2 microbes, among them Saccharomyces cerevisiae, Schizosaccharomyces pombe; source RHEA
CL(10:0/15:1(9Z)/16:0/25:1(9Z)) => 2-MLCL(16:0/25:1(9Z)/10:0/0:0); enzyme: Cardiolipin-specific deacylase 1, mitochondrial; found in 2 microbes, among them Saccharomyces cerevisiae, Schizosaccharomyces pombe; source RHEA
CL(10:0/15:1(9Z)/16:0/27:0) => 2-MLCL(16:0/27:0/10:0/0:0); enzyme: Cardiolipin-specific deacylase 1, mitochondrial; found in 2 microbes, among them Saccharomyces cerevisiae, Schizosaccharomyces pombe; source RHEA
CL(10:0/15:1(9Z)/16:0/27:1(11Z)) => 2-MLCL(16:0/27:1(11Z)/10:0/0:0); enzyme: Cardiolipin-specific deacylase 1, mitochondrial; found in 2 microbes, among them Saccharomyces cerevisiae, Schizosaccharomyces pombe; source RHEA
CL(10:0/15:1(9Z)/16:0/27:1(9Z)) => 2-MLCL(16:0/27:1(9Z)/10:0/0:0); enzyme: Cardiolipin-specific deacylase 1, mitochondrial; found in 2 microbes, among them Saccharomyces cerevisiae, Schizosaccharomyces pombe; source RHEA
CL(10:0/15:1(9Z)/16:0/29:0) => 2-MLCL(16:0/29:0/10:0/0:0); enzyme: Cardiolipin-specific deacylase 1, mitochondrial; found in 2 microbes, among them Saccharomyces cerevisiae, Schizosaccharomyces pombe; source RHEA
CL(10:0/15:1(9Z)/16:1(11Z)/23:1(11Z)) => 2-MLCL(16:1(11Z)/23:1(11Z)/10:0/0:0); enzyme: Cardiolipin-specific deacylase 1, mitochondrial; found in 2 microbes, among them Saccharomyces cerevisiae, Schizosaccharomyces pombe; source RHEA
CL(10:0/15:1(9Z)/16:1(11Z)/23:1(9Z)) => 2-MLCL(16:1(11Z)/23:1(9Z)/10:0/0:0); enzyme: Cardiolipin-specific deacylase 1, mitochondrial; found in 2 microbes, among them Saccharomyces cerevisiae, Schizosaccharomyces pombe; source RHEA
CL(10:0/15:1(9Z)/16:1(11Z)/25:0) => 2-MLCL(16:1(11Z)/25:0/10:0/0:0); enzyme: Cardiolipin-specific deacylase 1, mitochondrial; found in 2 microbes, among them Saccharomyces cerevisiae, Schizosaccharomyces pombe; source RHEA
CL(10:0/15:1(9Z)/16:1(11Z)/25:1(11Z)) => 2-MLCL(16:1(11Z)/25:1(11Z)/10:0/0:0); enzyme: Cardiolipin-specific deacylase 1, mitochondrial; found in 2 microbes, among them Saccharomyces cerevisiae, Schizosaccharomyces pombe; source RHEA
CL(10:0/15:1(9Z)/16:1(11Z)/25:1(9Z)) => 2-MLCL(16:1(11Z)/25:1(9Z)/10:0/0:0); enzyme: Cardiolipin-specific deacylase 1, mitochondrial; found in 2 microbes, among them Saccharomyces cerevisiae, Schizosaccharomyces pombe; source RHEA
CL(10:0/15:1(9Z)/16:1(11Z)/27:0) => 2-MLCL(16:1(11Z)/27:0/10:0/0:0); enzyme: Cardiolipin-specific deacylase 1, mitochondrial; found in 2 microbes, among them Saccharomyces cerevisiae, Schizosaccharomyces pombe; source RHEA
CL(10:0/15:1(9Z)/16:1(11Z)/27:1(11Z)) => 2-MLCL(16:1(11Z)/27:1(11Z)/10:0/0:0); enzyme: Cardiolipin-specific deacylase 1, mitochondrial; found in 2 microbes, among them Saccharomyces cerevisiae, Schizosaccharomyces pombe; source RHEA
CL(10:0/15:1(9Z)/16:1(11Z)/27:1(9Z)) => 2-MLCL(16:1(11Z)/27:1(9Z)/10:0/0:0); enzyme: Cardiolipin-specific deacylase 1, mitochondrial; found in 2 microbes, among them Saccharomyces cerevisiae, Schizosaccharomyces pombe; source RHEA
CL(10:0/15:1(9Z)/16:1(11Z)/29:0) => 2-MLCL(16:1(11Z)/29:0/10:0/0:0); enzyme: Cardiolipin-specific deacylase 1, mitochondrial; found in 2 microbes, among them Saccharomyces cerevisiae, Schizosaccharomyces pombe; source RHEA
CL(10:0/15:1(9Z)/16:1(9Z)/23:1(11Z)) => 2-MLCL(16:1(9Z)/23:1(11Z)/10:0/0:0); enzyme: Cardiolipin-specific deacylase 1, mitochondrial; found in 2 microbes, among them Saccharomyces cerevisiae, Schizosaccharomyces pombe; source RHEA
CL(10:0/15:1(9Z)/16:1(9Z)/23:1(9Z)) => 2-MLCL(16:1(9Z)/23:1(9Z)/10:0/0:0); enzyme: Cardiolipin-specific deacylase 1, mitochondrial; found in 2 microbes, among them Saccharomyces cerevisiae, Schizosaccharomyces pombe; source RHEA
CL(10:0/15:1(9Z)/16:1(9Z)/25:0) => 2-MLCL(16:1(9Z)/25:0/10:0/0:0); enzyme: Cardiolipin-specific deacylase 1, mitochondrial; found in 2 microbes, among them Saccharomyces cerevisiae, Schizosaccharomyces pombe; source RHEA
CL(10:0/15:1(9Z)/16:1(9Z)/25:1(11Z)) => 2-MLCL(16:1(9Z)/25:1(11Z)/10:0/0:0); enzyme: Cardiolipin-specific deacylase 1, mitochondrial; found in 2 microbes, among them Saccharomyces cerevisiae, Schizosaccharomyces pombe; source RHEA
CL(10:0/15:1(9Z)/16:1(9Z)/25:1(9Z)) => 2-MLCL(16:1(9Z)/25:1(9Z)/10:0/0:0); enzyme: Cardiolipin-specific deacylase 1, mitochondrial; found in 2 microbes, among them Saccharomyces cerevisiae, Schizosaccharomyces pombe; source RHEA
CL(10:0/15:1(9Z)/16:1(9Z)/27:0) => 2-MLCL(16:1(9Z)/27:0/10:0/0:0); enzyme: Cardiolipin-specific deacylase 1, mitochondrial; found in 2 microbes, among them Saccharomyces cerevisiae, Schizosaccharomyces pombe; source RHEA